Ligand: Prl3c1
Organism: Mus musculus
Protein name: Prolactin-3C1

Receptors in cell-cell communication lists:
- Prlr (Prolactin receptor): listed by CellTalkDB; PMID 28245452